MNXR179124: ornithine carbamoyltransferase

Reaction: carbamoyl phosphate + ornithine = L-citrulline + phosphate
Mass and charge balanced.
Compounds:
- carbamoyl phosphate (MNXM138; chebi:58228), CH2NO5P, charge -2, SMILES [H]N([H])C(=O)OP(=O)([O-])[O-]
- ornithine (MNXM741174; chebi:18257), C5H12N2O2, charge 0, SMILES NCCCC(N)C(=O)O
- L-citrulline (MNXM732471; chebi:57743), C6H13N3O3, charge 0, SMILES NC(=O)NCCC[C@H]([NH3+])C(=O)[O-]
- phosphate (MNXM9; chebi:43474), HO4P, charge -2, SMILES [H]OP(=O)([O-])[O-]
EC numbers: 2.1.3.3 (ornithine carbamoyltransferase)

The same reaction in each source database:
- ModelSEED rxn30043 (ornithine carbamoyltransferase; OCBT): Carbamoylphosphate + Ornithine = Phosphate + H+ + Citrulline
- ModelSEED rxn34571 (ornithine carbamoyltransferase, chloroplast; R_OCTh; ornithine carbamoyltransferase): Carbamoylphosphate + Ornithine = Phosphate + H+ + Citrulline
- ModelSEED rxn34572 (ornithine carbamoyltransferase, mitochondrial; R_OCTm; ornithine carbamoyltransferase): Carbamoylphosphate + Ornithine = Phosphate + H+ + Citrulline
